Rod shape-determining protein MreB (mreB, b3251, UniProt P0A9X4)

Organism: Escherichia coli K-12 MG1655
General function: regulation of chromosome segregation
Specific function: Involved in formation of the rod shape of the cell. May act as a negative regulator of FtsI. Polymerization and bundle formation is enhanced by CbeA.

Gene Ontology
Function: cell morphogenesis; cytoskeleton; identical protein binding; negative regulation of cell division; regulation of cell shape; regulation of chromosome segregation